Organism: Mus musculus
Source: PhosphoSitePlus regulatory sites

Modified sites with a known effect (2):
- S165 phosphorylation: VPNEEDPsLDRPFIS | process: apoptosis, induced; cell growth, altered | PMID 8947046
- Y182 phosphorylation: TTLKDLIyDMTTSGS | domain TGF_beta_GS | function: molecular association, regulation | process: carcinogenesis, induced; cell motility, induced; transcription, induced; signaling pathway regulation | protein binding: TGFBR2 (induced) | note: induces the TGF?/Smad2/PTHLH pathway | PMID 35538070

Protein: Tgfbr1 (transforming growth factor, beta receptor I)
Protein type: EC 2.7.11.30; KINASE; Kinase, protein; Membrane protein, integral; Protein kinase, Ser/Thr (receptor); Protein kinase, TKL; Receptor, misc.
UniProt: Q64729
